Reaction: L-valine + Reduced flavin + O2 = N-hydroxy-L-valine + Flavin + H2O
Not balanced or not checked.

The same reaction in each source database:
- ModelSEED: O2 + L-Valine + Reduced flavin = H2O + 2 H+ + Flavin + N-hydroxy-L-valine

Names: CYP79D2

Source identifiers: ModelSEED rxn45689
MetaNetX MNXR186440
